MNXR95520: N-acetyllactosaminide beta-1,3-N-acetylglucosaminyltransferase, Golgi apparatus

Reaction: UDP + Keratan sulfate I biosynthesis, precursor 7 = UDP-N-acetyl-alpha-D-glucosamine + Keratan sulfate I biosynthesis, precursor 6
Not balanced or not checked.
Compounds:
- UDP (MNXM1102128; chebi:58223), C9H11N2O12P2, charge -3, SMILES O=C1C=CN([C@@H]2O[C@H](COP(=O)([O-])OP(=O)([O-])[O-])[C@@H](O)[C@H]2O)C(=O)N1
- Keratan sulfate I biosynthesis, precursor 7 (MNXM11978; biggM:ksi_pre7)
- UDP-N-acetyl-alpha-D-glucosamine (MNXM1104529; chebi:57705), C17H25N3O17P2, charge -2, SMILES CC(=O)N[C@H]1[C@@H](OP(=O)([O-])OP(=O)([O-])OC[C@H]2O[C@@H](N3C=CC(=O)NC3=O)[C@H](O)[C@@H]2O)O[C@H](CO)[C@@H](O)[C@@H]1O
- Keratan sulfate I biosynthesis, precursor 6 (MNXM11977; biggM:ksi_pre6)

The same reaction in each source database:
- BiGG AG13T6g (N-acetyllactosaminide beta-1,3-N-acetylglucosaminyltransferase, Golgi apparatus): H+ + Keratan sulfate I biosynthesis, precursor 7 + UDP C9H11N2O12P2 = Keratan sulfate I biosynthesis, precursor 6 + UDP-N-acetyl-D-glucosamine
